Organism: Butyrivibrio fibrisolvens

Member: Endo-1,4-beta-xylanase A, gene xynA, UniProt P23551, EC 3.2.1.8
  Endohydrolysis of (1->4)-beta-D-xylosidic linkages in xylans.
Member: Endo-1,4-beta-xylanase B, gene xynB, UniProt P26223, EC 3.2.1.8
  Endohydrolysis of (1->4)-beta-D-xylosidic linkages in xylans.

Pathway: xylan degradation (glycan degradation) in Butyrivibrio fibrisolvens.
